# Transferred to 1.14.14.131
EC 1.14.13.213
Class: Oxidoreductases > Acting on paired donors, with incorporation or reduction of molecular oxygen > With NADH or NADPH as one donor, and incorporation of one atom of oxygen into the other donor

[Reactions in KEGG]
* Bursehernin + [Reduced NADPH---hemoprotein reductase] + Oxygen <=> (-)-5'-Demethylyatein + [Oxidized NADPH---hemoprotein reductase] + H2O (R11211)

[Comment]
* Transferred entry: bursehernin 5-monooxygenase. Now EC 1.14.14.131, bursehernin 5-monooxygenase

[History]
* EC 1.14.13.213 created 2016, deleted 2018
